glucuronide:H+ symporter (Glucuronide carrier protein, uidB, UniProt P0CE45)

Organism: Escherichia coli K-12

Transport:
Bilirubin diglucuronide: Extracellular Space => Periplasmic Space; Hydrogen Ion: Extracellular Space => Periplasmic Space (Active); transporter in Outer Membrane
Bilirubin diglucuronide: Periplasmic Space => Cytosol; Hydrogen Ion: Periplasmic Space => Cytosol; transporter in Inner Membrane

Function:
Involved in transporter activity. Responsible for the transport of glucuronide into the cell energized by the proton motive force (probably by symport). Import is enhanced by uidC (gusC, AC Q47706).